Teg58, a small regulatory RNA, is involved in regulating arginine biosynthesis and biofilm formation in Staphylococcus aureus
Teg58, a small regulatory RNA, is involved in regulating arginine biosynthesis and biofilm formation in Staphylococcus aureus. Adhar C. Manna, et al. Sci Rep. 2022;12:14963. PMC9440087, F9

Proposed teg58-mediated pathway in biofilm formation via arginine production in S. aureus. SarA repressed teg58, a sRNA that represses argGH for l-arginine synthesis and production. teg58 mediates biofilm formation independent of SarA, agr, ica (PIA), psms (PSMs), proteases (aur, sspA, sspB, splA-F) and nucleases (nuc and nuc2).

Text mining of the figure suggests these Homo sapiens genes: ZFYVE9, SAR1A, RICTOR, ERVK-8, ERVK-10, ERVK-9, ERVK-21, ERVK-18, ERVK-25, ERVK-24, ERVK-19
